Pathway figure: Emerging Role of Nutraceuticals in Cardiovascular Calcification: Evidence from Preclinical and Clinical Studies
Paper: The Emerging Role of Nutraceuticals in Cardiovascular Calcification: Evidence from Preclinical and Clinical Studies. Maristella Donato, et al. Nutrients. 2021 Aug;13(8):2603. PMC8401694, F1
Possible Homo sapiens genes, matched automatically to the figure's text: CTNNB1, TRPM7, RUNX2, SMAD1, TNFAIP3, GPR39, BMP2

Caption: A simplified schematic representation of the processes under investigation leading to the osteogenic differentiation of VSMCs in vascular calcification. Magnesium (Mg) acts at the extracellular level by preventing the maturation of calciprotein particles (CPPs) and by forming whitlockite crystals with phosphate ions (Pi). At the intracellular level, Mg decreases the expression of osteogenic genes (such as Osterix, Smad1, and Runx2) and inhibits pro-calcific pathways (including Wnt/β-catenin). Zinc (Zn) induces the suppression of NF-κB through the activation of the GPR39/TNFAIP3 signaling pathway. Vitamin K promotes the carboxylation and activation of the matrix Gla protein (MGP), which avoids the formation of hydroxyapatite (HA) crystals and prevents the pro-calcific action of BMP-2. Phytate acts as crystallization inhibitor by binding to HA crystals. The regular arrow denote “activation”, and the T-shaped arrow stands for “inhibition”.
